ABP140 (SGD:S000005765)
GO-CAM causal activity model. Organism: Saccharomyces cerevisiae S288C.

Annotated activities:
- ABP140 has actin filament binding [direct assay: PMID 9467951]
- ABP140 acts in tRNA methylation [mutant phenotype: PMID 21518805]
- ABP140 has protein-macromolecule adaptor activity [direct assay: PMID 9467951]
- ABP140 has tRNA (cytidine-N3)-methyltransferase activity [direct assay: PMID 21518805]
Other statements:
- ABP140 (located in actin filament bundle) [direct assay: PMID 11805329]
- ABP140 (located in actin filament) [direct assay: PMID 9467951]
- ABP140 (located in mating projection tip) [high throughput direct assay: PMID 19053807]
- tRNA (cytidine-N3)-methyltransferase activity